Adenylosuccinate synthetase isozyme 2 (gene ADSS, UniProt P30520, HMDBP00880, locus 1q44); also called AMPSase 2, AdSS 2, Adenylosuccinate synthetase, acidic isozyme, Adenylosuccinate synthetase, liver isozyme, IMP--aspartate ligase 2, L-type adenylosuccinate synthetase

Organism: Homo sapiens
EC: 6.3.4.4
Location: Cytoplasm
General function: Involved in adenylosuccinate synthase activity
Specific function: Plays an important role in the de novo pathway and in the salvage pathway of purine nucleotide biosynthesis. Catalyzes the first committed step in the biosynthesis of AMP from IMP.
Domains: Adenylsucc_synt (PF00709)

Reactions:
reaction R01135 (experimental data)

Pathways:
Adenine phosphoribosyltransferase deficiency (APRT) (SMP00535); Adenosine Deaminase Deficiency (SMP00144); Adenylosuccinate Lyase Deficiency (SMP00167); AICA-Ribosiduria (SMP00168); Alanine, aspartate and glutamate metabolism (map00250); AMP biosynthesis via de novo pathway; Azathioprine Action Pathway (SMP00427); Gout or Kelley-Seegmiller Syndrome (SMP00365); Lesch-Nyhan Syndrome (LNS) (SMP00364); Mercaptopurine Action Pathway (SMP00428); Mitochondrial DNA depletion syndrome (SMP00536); Molybdenum Cofactor Deficiency (SMP00203); Myoadenylate deaminase deficiency (SMP00537); Purine metabolism (map00230); Purine metabolism (map00230); Purine Nucleoside Phosphorylase Deficiency (SMP00210); Thioguanine Action Pathway (SMP00430); Xanthine Dehydrogenase Deficiency (Xanthinuria) (SMP00220); Xanthinuria type I (SMP00512); Xanthinuria type II (SMP00513)

Associated metabolites:
Guanosine triphosphate; Magnesium; L-Aspartic acid (PMID 17139284, 17016423, 15500910, 17929831, 7825060); Inosinic acid; Adenylsuccinic acid; Guanosine diphosphate; Phosphate

Gene Ontology:
Biological process: purine nucleobase metabolic process; immune system process; 'de novo' AMP biosynthetic process; AMP biosynthetic process
Cellular component: cytosol; plasma membrane
Component: cytoplasm; intracellular part; cell part
Function: ion binding; adenylosuccinate synthase activity; gtp binding; cation binding; metal ion binding; binding; nucleotide binding; catalytic activity; guanyl ribonucleotide binding; magnesium ion binding; ligase activity; ligase activity, forming carbon-nitrogen bonds; guanyl nucleotide binding; purine nucleotide binding
Molecular function: adenylosuccinate synthase activity; phosphate ion binding; magnesium ion binding; GTP binding
Process: cellular nitrogen compound metabolic process; nitrogen compound metabolic process; nucleotide metabolic process; metabolic process; nucleobase, nucleoside, nucleotide and nucleic acid metabolic process; nucleobase, nucleoside and nucleotide metabolic process; purine nucleotide biosynthetic process; purine nucleotide metabolic process; nucleoside phosphate metabolic process

References:
PMID 15489334, PMID 16710414, PMID 19413330, PMID 1592113